Cystathionine metabolic pathway
Magnetic Resonance Spectroscopy of IDH-mutated gliomas: current knowledge on the neurochemical profile. Francesca Branzoli, et al. Curr Opin Neurol. ;33(4):413-421. PMC7526653, F3

Solid arrows = single metabolic step, dash arrows = multiple (not drawn) metabolic steps. CBS: cystathionine-β-synthase; CTH: cystathionine gamma-lyase; PHGDH: phosphoglycerate dehydrogenase; PSAT: phosphoserine amino transferase; PSPH: phosphoserine phosphatase; SHMT1/2: Serine hydroxy methyl transferase 1/2.

Possible Homo sapiens genes, matched automatically to the figure's text: PHGDH, PSAT1, PSPH, SHMT2, SHMT1, CBS, CTH
